Organism: Mus musculus
Source: CORUM
Cell line: J2E cells
Purification: coimmunoprecipitation
Reference: PMID 19064729

Subunits (3):
- Lyn (Lyn proto-oncogene, Src family tyrosine kinase): Tyrosine-protein kinase Lyn
- Ankrd54 (ankyrin repeat domain 54): Ankyrin repeat domain-containing protein 54
- Hcls1 (hematopoietic cell specific Lyn substrate 1): Hematopoietic lineage cell-specific protein

Complex: Hcls1-Liar-Lyn complex
Synonyms: Liar-Lyn-Hs1 complex
Functions: erythropoietin-mediated signaling pathway; erythrocyte differentiation
